Relations of Homo sapiens FBXO6 in Comparative Toxicogenomics Database, through Pathway Commons
Pathway Commons computed the links between genes from records about chemicals. Many just mean that two genes share a chemical or a treatment in the cited papers.

FBXO6 changes the state of JUN [PMID 25374377].
FBXO6 controls expression of DDIT3 [PMID 25374377]; HSPA5 [PMID 25374377].
FBXO6 has its expression controlled by TGFB1 [PMID 30165855].
FBXO6 is affected by 17beta-estradiol [PMID 22574217, 30165855]; FR900359 [PMID 37730182]; Lactic Acid [PMID 30851411]; N-methyl-4-phenylpyridinium [PMID 25234470]; aflatoxin B1 [PMID 20106945]; all-trans-retinoic acid [PMID 33167477]; benzo[a]pyrene [PMID 27901495]; benzo[e]pyrene [PMID 30157460]; bisphenol A [PMID 25181051, 29275510, 31715268]; copper(II) sulfate [PMID 19549813]; cyclosporin A [PMID 20106945]; diuron [PMID 35967413]; doxorubicin [PMID 29803840, 30261314]; methapyrilene [PMID 30157460]; nickel atom [PMID 24768652, 25583101]; paracetamol [PMID 21420995]; sunitinib [PMID 31533062]; valproic acid [PMID 17963808, 25979313, 29154799].